A KEGG ortholog group

[Pathways]
* Virion - Ebolavirus, Lyssavirus and Morbillivirus (map03265)

[Functional classification]
* KEGG Orthology (KO) > Brite Hierarchies > Viral protein families > Viral proteins
* KEGG Orthology (KO) > Brite Hierarchies > Viral protein families > Viral fusion proteins
* Viral proteins > -ssRNA viruses > Marburg marburgvirus
* Viral fusion proteins > Class I fusion proteins > Filoviridae
* Virus entry [br03220.html] > Viral entry protein - human receptor protein interactions

This ortholog is Marburgvirus envelope glycoprotein.
KEGG ortholog K24535
Symbol: GP

[References]
* Sanchez A et al. Variation in the glycoprotein and VP35 genes of Marburg virus strains. Virology 240:138-46 (1998) PMID:9448698
